MNXR199789: D-lactate dehydrogenase (cytochrome)

Reaction: 2-oxobutanoate + 2 H(+) + 2 a reduced c-type cytochrome = 2 an oxidized c-type cytochrome + (2R)-hydroxybutanoate
Mass and charge balanced.
Compounds:
- 2-oxobutanoate (MNXM159; chebi:16763), C4H5O3, charge -1, SMILES CCC(=O)C(=O)[O-]
- H(+) (MNXM1; mnx:PROTON), H, charge 1, SMILES [H+]
- a reduced c-type cytochrome (MNXM731959; metacycM:Cytochromes-C-Reduced), C34H32FeN4O4S2*2, charge -2, SMILES [*]SC(C)C1=C(C)C2=CC3=C(C(C)S[*])C(C)=C4C=C5C(C)=C(CCC(=O)[O-])C6=[N+]5[Fe-2]5(N7C(=CC1=[N+]25)C(C)=C(CCC(=O)[O-])C7=C6)N43
- an oxidized c-type cytochrome (MNXM230; metacycM:Cytochromes-C-Oxidized), C34H32FeN4O4S2*2, charge -1, SMILES [*]SC(C)C1=C(C)C2=CC3=C(C(C)S[*])C(C)=C4C=C5C(C)=C(CCC(=O)[O-])C6=[N+]5[Fe-]5(N7C(=CC1=[N+]25)C(C)=C(CCC(=O)[O-])C7=C6)N43
- (2R)-hydroxybutanoate (MNXM31548; chebi:232384), C4H7O3, charge -1, SMILES CC[C@@H](O)C(=O)[O-]
EC numbers: 1.1.2.4 (D-lactate dehydrogenase (cytochrome))

The same reaction in each source database:
- MetaCyc RXN-23098: (R)-2-hydroxybutanoate + 2 an oxidized c-type cytochrome <=> 2-oxobutanoate + 2 a reduced c-type cytochrome + 2 H+
